regulation of mitotic metaphase/anaphase transition enabled by mastl Drer
GO-CAM causal activity model. Organism: Danio rerio.

Activities:
1. activity of mastl [mutant phenotype: PMID 38533088]
   part of: regulation of mitotic metaphase/anaphase transition (occurs in tail bud) [PMID 38533088]

Gene products: mastl